A glycan

## Properties
* Mass: 504.4
* Composition: (Glc)3

This glycan is (Glc)3.
KEGG glycan G09470

## Cross-references
* CCSD
* GlyTouCan: G08497KY
* JCGGDB: JCGG-STR002478
